Organism: Nitratidesulfovibrio vulgaris (strain DP4) (Desulfovibrio vulgaris)

Member: Phosphate acyltransferase, gene plsX (Dvul_1849), UniProt A1VEK0, EC 2.3.1.274
  a fatty acyl-[ACP] + phosphate = an acyl phosphate + holo-[ACP] [RHEA:42292]
  Location: Cytoplasm
  Function: Catalyzes the reversible formation of acyl-phosphate (acyl-PO(4)) from acyl-[acyl-carrier-protein] (acyl-ACP). This enzyme utilizes acyl-ACP as fatty acyl donor, but not acyl-CoA.
  Evidence for the pathway: by sequence model

Pathway: phospholipid metabolism (lipid metabolism) in Nitratidesulfovibrio vulgaris (strain DP4) (Desulfovibrio vulgaris).
